Reaction: Undecaprenyl-diphosphate-galactose-rhamnose-mannose-abequose + Undecaprenyl-diphosphate-O-antigene-18x = undecaprenyl diphosphate + Undecaprenyl-diphosphate-O-antigene-19x
Not balanced or not checked.
Compounds:
- Undecaprenyl-diphosphate-galactose-rhamnose-mannose-abequose (MNXM1094367; biggM:udcdpgalrmnmanabe)
- Undecaprenyl-diphosphate-O-antigene-18x (MNXM148545; biggM:udcdp18Oag)
- undecaprenyl diphosphate (MNXM1364680; chebi:53042), C55H92O7P2, charge 0, SMILES CC(C)=CCCC(C)=CCCC(C)=CCCC(C)=CCCC(C)=CCCC(C)=CCCC(C)=CCCC(C)=CCCC(C)=CCCC(C)=CCCC(C)=CCOP(=O)(O)OP(=O)(O)O
- Undecaprenyl-diphosphate-O-antigene-19x (MNXM148546; biggM:udcdp19Oag)

The same reaction in each source database:
- BiGG: H+ + Undecaprenyl diphosphate + Undecaprenyl-diphosphate-O-antigene-19x = Undecaprenyl-diphosphate-galactose-rhamnose-mannose-abequose + Undecaprenyl-diphosphate-O-antigene-18x

Names: O antigen polymerase 18 periplasm

Source identifiers: BiGG OAP18pp
MetaNetX MNXR102121
